Pathway figure: Proposed metabolic pathways for use of glutamate and aspartate in P
Paper: PMC6461089
